Organism: Caenorhabditis elegans

Components:
myrf-2 (Myelin regulatory factor homolog 2, UniProt D9PTN5)
myrf-1 (Myelin regulatory factor homolog 1, UniProt G5EFI7)

EC: 3.4.-.-
Evidence: physical interaction evidence used in manual assertion (ECO:0000353); intact:EBI-20561636
References: PMID 28441531

Complex: myrf-1-myrf-2 complex
Complex Portal accession: CPX-3521

Plays a role in the synaptic rewiring of the GABAergic motor neurons (known as dorsal D (DD) neurons) during the early stages of larval development. The complex forms between full length proteins, both of which are subsequently processed in the endoplasmic reticulum and undergo serine-483-dependent auto-cleavage through the intramolecular chaperone auto-processing domain (IPR030392). This results in the translocation of the N-termini complex to the nucleus where it binds to DNA to regulate synaptic rewiring. The C-termini are retained in the endoplasmic reticulum. Synaptic rewiring occurs during the L1 stage and is completed by the late L2 stage of larval development. Early in larval development, DD neurons form new processes onto dorsal muscles whilst the existing ventral synapses are disassembled. At the same time, new ventral motor neurons are generated and are incorporated into the motor circuitry.

Properties: Hetero-oligomer.

Gene Ontology: nucleus (GO:0005634); DNA binding transcription factor activity (GO:0003700); transcription factor complex (GO:0005667); endoplasmic reticulum (GO:0005783); regulation of synapse assembly (GO:0051963); regulation of neuron remodeling (GO:1904799); DNA binding (GO:0003677)